Enzyme: 3-(cis-5,6-dihydroxycyclohexa-1,3-dien-1-yl)propanoate dehydrogenase
EC 1.3.1.87
Class: Oxidoreductases > Acting on the CH-CH group of donors > With NAD+ or NADP+ as acceptor
Systematic name: 3-(cis-5,6-dihydroxycyclohexa-1,3-dien-1-yl)propanoate:NAD+ oxidoreductase
Also called: hcaB (gene name); cis-dihydrodiol dehydrogenase; 2,3-dihydroxy-2,3-dihydro-phenylpropionate dehydrogenase

[Reaction]
  (1) 3-(cis-5,6-dihydroxycyclohexa-1,3-dien-1-yl)propanoate + NAD+ = 3-(2,3-dihydroxyphenyl)propanoate + NADH + H+
  (2) (2E)-3-(cis-5,6-dihydroxycyclohexa-1,3-dien-1-yl)prop-2-enoate + NAD+ = (2E)-3-(2,3-dihydroxyphenyl)prop-2-enoate + NADH + H+

[Reactions in KEGG]
  cis-3-(Carboxy-ethyl)-3,5-cyclo-hexadiene-1,2-diol + NAD+ <=> 3-(2,3-Dihydroxyphenyl)propanoate + NADH + H+ (R06784)
  cis-3-(3-Carboxyethenyl)-3,5-cyclohexadiene-1,2-diol + NAD+ <=> trans-2,3-Dihydroxycinnamate + NADH + H+ (R06785)

[Substrates]
  3-(cis-5,6-dihydroxycyclohexa-1,3-dien-1-yl)propanoate; NAD+; (2E)-3-(cis-5,6-dihydroxycyclohexa-1,3-dien-1-yl)prop-2-enoate

[Products]
  3-(2,3-dihydroxyphenyl)propanoate; NADH; H+; (2E)-3-(2,3-dihydroxyphenyl)prop-2-enoate

[Pathways]
  Phenylalanine metabolism (map00360)
  Metabolic pathways (map01100)
  Microbial metabolism in diverse environments (map01120)

[Comment]
  This enzyme catalyses a step in the pathway of phenylpropanoid compounds degradation.

[Orthologs]
  2,3-dihydroxy-2,3-dihydrophenylpropionate dehydrogenase (hcaB, K05711): E. coli hcaB

[History]
  EC 1.3.1.87 created 2011

[References]
  Diaz E et al. Characterization of the hca cluster encoding the dioxygenolytic pathway for initial catabolism of 3-phenylpropionic acid in Escherichia coli K-12. J Bacteriol 180:2915-23 (1998) PMID:9603882
